Effect of SIRT1 knockdown on the gene expression of CoQ10 biosynthetic enzymes
The effect of SIRT1 knockdown on the gene expression of CoQ10 biosynthetic enzymes. Rena Okuizumi, et al. J Clin Biochem Nutr. 2026 Mar 1;78(2). PMC12989230, F1

Overview of the CoQ10 biosynthetic pathway

Candidate Homo sapiens genes, from OCR of the figure and alias matching: COQ2, PDSS2, COQ6, COQ3, COQ4, COQ7, COQ5, COQ9
